glycitein
Homo sapiens, Comparative Toxicogenomics Database, MeSH C086566

Glycitein results in decreased expression of mRNA:
- ARHGDIA, SLC12A2, TP53I11 (PMID 15757668)
- MMP3, MMP9 (PMID 20188714)

Glycitein results in increased expression of mRNA:
- NRIP1, RPS6KA3 (PMID 15757668)
- CCND1 (PMID 19800779)
- VDR (PMID 17088408)

Glycitein results in decreased expression of:
- CCNA2, PCNA (PMID 21161820)

Glycitein results in increased activity of protein:
- JUN, SP1 (PMID 17088408)

Glycitein results in increased phosphorylation of protein:
- MAPK1, MAPK3 (PMID 17088408)

Glycitein results in decreased expression of protein:
- MMP3, MMP9 (PMID 20188714)

Glycitein results in increased expression of protein:
- TP53 (PMID 19800779)
- VDR (PMID 17088408)

Glycitein results in decreased activity of protein:
- CDK4 (PMID 21161820)

Glycitein results in increased expression of:
- CDKN1A (PMID 21161820)

Glycitein binds to protein:
- ESR1 (PMID 14579009)

Interactions in context:
- [Genistein co-treated with daidzein co-treated with glycitein] results in decreased expression of ABCA1 mRNA (PMID 16963248)
- glycitein inhibits the reaction [ABCB1 protein results in decreased uptake of Daunorubicin] (PMID 34217736)
- glycitein promotes the reaction [Elacridar inhibits the reaction [ABCB1 protein results in decreased uptake of Daunorubicin]] (PMID 34217736)
- glycitein promotes the reaction [Elacridar inhibits the reaction [ABCB1 protein results in decreased uptake of Rhodamine 123]] (PMID 34217736)
- [daidzein co-treated with daidzin co-treated with genistin co-treated with Genistein co-treated with glycitin co-treated with glycitein] results in decreased expression of ACSL3 mRNA (PMID 27424125)
- [Genistein co-treated with daidzein co-treated with glycitein] results in decreased expression of ADD2 mRNA (PMID 16963248)
- [daidzein co-treated with daidzin co-treated with genistin co-treated with Genistein co-treated with glycitin co-treated with glycitein] affects the expression of ALDH1A2 mRNA (PMID 27424125)
- [daidzein co-treated with daidzin co-treated with genistin co-treated with Genistein co-treated with glycitin co-treated with glycitein] affects the expression of ANPEP mRNA (PMID 27424125)
- [daidzein co-treated with daidzin co-treated with genistin co-treated with Genistein co-treated with glycitin co-treated with glycitein] results in increased expression of ATOH8 mRNA (PMID 27424125)
- [Genistein co-treated with daidzein co-treated with glycitein] results in decreased expression of ATP6V0A2 mRNA (PMID 16963248)
- [Genistein co-treated with daidzein co-treated with glycitein] results in increased expression of BAZ1A mRNA (PMID 16963248)
- [daidzein co-treated with daidzin co-treated with genistin co-treated with Genistein co-treated with glycitin co-treated with glycitein] results in decreased expression of BCKDK mRNA (PMID 27424125)
- [daidzein co-treated with daidzin co-treated with genistin co-treated with Genistein co-treated with glycitin co-treated with glycitein] affects the expression of BPGM mRNA (PMID 27424125)
- [daidzein co-treated with daidzin co-treated with genistin co-treated with Genistein co-treated with glycitin co-treated with glycitein] results in increased expression of CABP5 mRNA (PMID 27424125)
- [daidzein co-treated with daidzin co-treated with genistin co-treated with Genistein co-treated with glycitin co-treated with glycitein] affects the expression of CACYBP mRNA (PMID 27424125)
- [daidzein co-treated with daidzin co-treated with genistin co-treated with Genistein co-treated with glycitin co-treated with glycitein] results in increased expression of CASP8AP2 mRNA (PMID 27424125)
- [daidzein co-treated with daidzin co-treated with genistin co-treated with Genistein co-treated with glycitin co-treated with glycitein] results in increased expression of CD200R1 mRNA (PMID 27424125)
- ESR2 affects the reaction [glycitein results in increased expression of CDKN1A] (PMID 21161820)
- [daidzein co-treated with daidzin co-treated with genistin co-treated with Genistein co-treated with glycitin co-treated with glycitein] affects the expression of CFAP251 mRNA (PMID 27424125)
- [daidzein co-treated with daidzin co-treated with genistin co-treated with Genistein co-treated with glycitin co-treated with glycitein] results in increased expression of CYBRD1 mRNA (PMID 27424125)
- [daidzein co-treated with daidzin co-treated with genistin co-treated with Genistein co-treated with glycitin co-treated with glycitein] results in increased expression of DENND2D mRNA (PMID 27424125)
- [Genistein co-treated with daidzein co-treated with glycitein] results in decreased expression of DOCK3 mRNA (PMID 16963248)
- [daidzein co-treated with daidzin co-treated with genistin co-treated with Genistein co-treated with glycitin co-treated with glycitein] results in decreased expression of DPP9 mRNA (PMID 27424125)
- [daidzein co-treated with daidzin co-treated with genistin co-treated with Genistein co-treated with glycitin co-treated with glycitein] results in increased expression of EDRF1 mRNA (PMID 27424125)
- [daidzein co-treated with daidzin co-treated with genistin co-treated with Genistein co-treated with glycitin co-treated with glycitein] affects the expression of EFHD1 mRNA (PMID 27424125)
- [Genistein co-treated with daidzein co-treated with glycitein] results in increased expression of EPHA1 mRNA (PMID 16963248)
- [Genistein co-treated with daidzein co-treated with glycitein] results in decreased expression of ESPN mRNA (PMID 16963248)
- glycitein inhibits the reaction [Estradiol binds to ESR1 protein] (PMID 14579009)
- ESR2 affects the susceptibility to glycitein (PMID 21161820)
- [daidzein co-treated with daidzin co-treated with genistin co-treated with Genistein co-treated with glycitin co-treated with glycitein] results in decreased expression of FAM171A2 mRNA (PMID 27424125)
- [daidzein co-treated with daidzin co-treated with genistin co-treated with Genistein co-treated with glycitin co-treated with glycitein] results in increased expression of FAM180A mRNA (PMID 27424125)
- [daidzein co-treated with daidzin co-treated with genistin co-treated with Genistein co-treated with glycitin co-treated with glycitein] results in increased expression of FAM210B mRNA (PMID 27424125)
- [daidzein co-treated with daidzin co-treated with genistin co-treated with Genistein co-treated with glycitin co-treated with glycitein] affects the expression of FAM241B mRNA (PMID 27424125)
- [daidzein co-treated with daidzin co-treated with genistin co-treated with Genistein co-treated with glycitin co-treated with glycitein] results in decreased expression of FGD6 mRNA (PMID 27424125)
- [daidzein co-treated with daidzin co-treated with genistin co-treated with Genistein co-treated with glycitin co-treated with glycitein] results in increased expression of FHL2 mRNA (PMID 27424125)
- [Genistein co-treated with daidzein co-treated with glycitein] results in increased expression of FMN2 mRNA (PMID 16963248)
- [daidzein co-treated with daidzin co-treated with genistin co-treated with Genistein co-treated with glycitin co-treated with glycitein] results in increased expression of GALNT15 mRNA (PMID 27424125)
- [daidzein co-treated with daidzin co-treated with genistin co-treated with Genistein co-treated with glycitin co-treated with glycitein] affects the expression of GNG5 mRNA (PMID 27424125)
- [daidzein co-treated with daidzin co-treated with genistin co-treated with Genistein co-treated with glycitin co-treated with glycitein] results in decreased expression of HIPK4 mRNA (PMID 27424125)
- [daidzein co-treated with daidzin co-treated with genistin co-treated with Genistein co-treated with glycitin co-treated with glycitein] results in increased expression of HMCN1 mRNA (PMID 27424125)
- [Genistein co-treated with daidzein co-treated with glycitein] results in increased expression of IFRD2 mRNA (PMID 16963248)
- [daidzein co-treated with daidzin co-treated with genistin co-treated with Genistein co-treated with glycitin co-treated with glycitein] results in increased expression of IL6R mRNA (PMID 27424125)
- [Genistein co-treated with daidzein co-treated with glycitein] results in increased expression of IRF2BP1 mRNA (PMID 16963248)
- [daidzein co-treated with daidzin co-treated with genistin co-treated with Genistein co-treated with glycitin co-treated with glycitein] affects the expression of ISG20L2 mRNA (PMID 27424125)
- [Genistein co-treated with daidzein co-treated with glycitein] results in increased expression of KCNG2 mRNA (PMID 16963248)
- [daidzein co-treated with daidzin co-treated with genistin co-treated with Genistein co-treated with glycitin co-treated with glycitein] results in increased expression of KDM5A mRNA (PMID 27424125)
- [daidzein co-treated with daidzin co-treated with genistin co-treated with Genistein co-treated with glycitin co-treated with glycitein] affects the expression of KITLG mRNA (PMID 27424125)
- [daidzein co-treated with daidzin co-treated with genistin co-treated with Genistein co-treated with glycitin co-treated with glycitein] affects the expression of KNSTRN mRNA (PMID 27424125)
- [daidzein co-treated with daidzin co-treated with genistin co-treated with Genistein co-treated with glycitin co-treated with glycitein] affects the expression of LDLRAP1 mRNA (PMID 27424125)
- [daidzein co-treated with daidzin co-treated with genistin co-treated with Genistein co-treated with glycitin co-treated with glycitein] affects the expression of LMOD1 mRNA (PMID 27424125)
- [daidzein co-treated with daidzin co-treated with genistin co-treated with Genistein co-treated with glycitin co-treated with glycitein] results in decreased expression of LRG1 mRNA (PMID 27424125)
- [daidzein co-treated with daidzin co-treated with genistin co-treated with Genistein co-treated with glycitin co-treated with glycitein] affects the expression of LSR mRNA (PMID 27424125)
- glycitein inhibits the reaction [Tetradecanoylphorbol Acetate results in increased phosphorylation of MAPK1 protein] (PMID 20188714)
- glycitein inhibits the reaction [Tetradecanoylphorbol Acetate results in increased phosphorylation of MAPK3 protein] (PMID 20188714)
- glycitein inhibits the reaction [Tetradecanoylphorbol Acetate results in increased secretion of MMP9 protein] (PMID 20188714)
- [daidzein co-treated with daidzin co-treated with genistin co-treated with Genistein co-treated with glycitin co-treated with glycitein] affects the expression of MRPL33 mRNA (PMID 27424125)
- [daidzein co-treated with daidzin co-treated with genistin co-treated with Genistein co-treated with glycitin co-treated with glycitein] results in decreased expression of MTMR11 mRNA (PMID 27424125)
- [daidzein co-treated with daidzin co-treated with genistin co-treated with Genistein co-treated with glycitin co-treated with glycitein] results in increased expression of MYOF mRNA (PMID 27424125)
- [daidzein co-treated with daidzin co-treated with genistin co-treated with Genistein co-treated with glycitin co-treated with glycitein] results in decreased expression of NR4A1 mRNA (PMID 27424125)
- [Genistein co-treated with daidzein co-treated with glycitein] results in increased expression of OLFML3 mRNA (PMID 16963248)
- [Genistein co-treated with daidzein co-treated with glycitein] results in increased expression of PDLIM2 mRNA (PMID 16963248)
- [Genistein co-treated with daidzein co-treated with glycitein] results in increased expression of PNN mRNA (PMID 16963248)
- [Genistein co-treated with daidzein co-treated with glycitein] results in decreased expression of POU4F2 mRNA (PMID 16963248)
- [daidzein co-treated with daidzin co-treated with genistin co-treated with Genistein co-treated with glycitin co-treated with glycitein] results in decreased expression of PRKACA mRNA (PMID 27424125)
- [daidzein co-treated with daidzin co-treated with genistin co-treated with Genistein co-treated with glycitin co-treated with glycitein] results in increased expression of PRPF40A mRNA (PMID 27424125)
- [daidzein co-treated with daidzin co-treated with genistin co-treated with Genistein co-treated with glycitin co-treated with glycitein] results in increased expression of PSPC1 mRNA (PMID 27424125)
- [daidzein co-treated with daidzin co-treated with genistin co-treated with Genistein co-treated with glycitin co-treated with glycitein] affects the expression of PTH1R mRNA (PMID 27424125)
- [daidzein co-treated with daidzin co-treated with genistin co-treated with Genistein co-treated with glycitin co-treated with glycitein] affects the expression of RASSF5 mRNA (PMID 27424125)
- [daidzein co-treated with daidzin co-treated with genistin co-treated with Genistein co-treated with glycitin co-treated with glycitein] results in increased expression of RGS22 mRNA (PMID 27424125)
- [daidzein co-treated with daidzin co-treated with genistin co-treated with Genistein co-treated with glycitin co-treated with glycitein] results in decreased expression of S1PR3 mRNA (PMID 27424125)
- [daidzein co-treated with daidzin co-treated with genistin co-treated with Genistein co-treated with glycitin co-treated with glycitein] affects the expression of SELPLG mRNA (PMID 27424125)
- [Genistein co-treated with daidzein co-treated with glycitein] results in decreased expression of SGPP1 mRNA (PMID 16963248)
- [daidzein co-treated with daidzin co-treated with genistin co-treated with Genistein co-treated with glycitin co-treated with glycitein] results in decreased expression of SIGLEC10 mRNA (PMID 27424125)
- [daidzein co-treated with daidzin co-treated with genistin co-treated with Genistein co-treated with glycitin co-treated with glycitein] affects the expression of SLC16A1 mRNA (PMID 27424125)
- SLC22A8 protein results in increased uptake of glycitein analog (PMID 21244849)
- [daidzein co-treated with daidzin co-treated with genistin co-treated with Genistein co-treated with glycitin co-treated with glycitein] results in decreased expression of SNX30 mRNA (PMID 27424125)
- glycitein promotes the reaction [SP1 protein binds to VDR promoter] (PMID 17088408)
- U 0126 inhibits the reaction [glycitein results in increased activity of SP1 protein] (PMID 17088408)
- [daidzein co-treated with daidzin co-treated with genistin co-treated with Genistein co-treated with glycitin co-treated with glycitein] affects the expression of SSC5D mRNA (PMID 27424125)
- [Genistein co-treated with daidzein co-treated with glycitein] results in decreased expression of STC1 mRNA (PMID 16963248)
- [daidzein co-treated with daidzin co-treated with genistin co-treated with Genistein co-treated with glycitin co-treated with glycitein] results in decreased expression of STYXL1 mRNA (PMID 27424125)
- [daidzein co-treated with daidzin co-treated with genistin co-treated with Genistein co-treated with glycitin co-treated with glycitein] results in increased expression of SUMO1 mRNA (PMID 27424125)
- [Genistein co-treated with daidzein co-treated with glycitein] results in increased expression of TACR3 mRNA (PMID 16963248)
- [daidzein co-treated with daidzin co-treated with genistin co-treated with Genistein co-treated with glycitin co-treated with glycitein] results in increased expression of TC2N mRNA (PMID 27424125)
- [Genistein co-treated with daidzein co-treated with glycitein] results in decreased expression of TNFAIP6 mRNA (PMID 16963248)
- [daidzein co-treated with daidzin co-treated with genistin co-treated with Genistein co-treated with glycitin co-treated with glycitein] results in decreased expression of TP53I11 mRNA (PMID 27424125)
- [Genistein co-treated with daidzein co-treated with glycitein] results in decreased expression of UCHL1 mRNA (PMID 16963248)
- [daidzein co-treated with daidzin co-treated with genistin co-treated with Genistein co-treated with glycitin co-treated with glycitein] results in increased expression of VCPIP1 mRNA (PMID 27424125)
- Fulvestrant inhibits the reaction [glycitein results in increased expression of VDR protein] (PMID 17088408)
- U 0126 inhibits the reaction [glycitein results in increased expression of VDR protein] (PMID 17088408)

Effects on cell and tissue processes:
- glycitein affects alkaline phosphatase activity, in Endometrium, Cell Line, Tumor (PMID 35986755)
- zearalenol affects the reaction [glycitein affects alkaline phosphatase activity], in Endometrium, Cell Line, Tumor (PMID 35986755)
- Zearalenone affects the reaction [glycitein affects alkaline phosphatase activity], in Endometrium, Cell Line, Tumor (PMID 35986755)
- Zeranol affects the reaction [glycitein affects alkaline phosphatase activity], in Endometrium, Cell Line, Tumor (PMID 35986755)
- glycitein affects cellular metabolic process, in Endometrium, Cell Line, Tumor (PMID 35986755)
- glycitein affects the reaction [zearalenol affects cellular metabolic process], in Endometrium, Cell Line, Tumor (PMID 35986755)
- glycitein affects the reaction [Zearalenone affects cellular metabolic process], in Endometrium, Cell Line, Tumor (PMID 35986755)
- glycitein affects the reaction [Zeranol affects cellular metabolic process], in Endometrium, Cell Line, Tumor (PMID 35986755)
- zearalenol affects the reaction [glycitein affects cellular metabolic process], in Endometrium, Cell Line, Tumor (PMID 35986755)
- Zearalenone affects the reaction [glycitein affects cellular metabolic process], in Endometrium, Cell Line, Tumor (PMID 35986755)
- Zeranol affects the reaction [glycitein affects cellular metabolic process], in Endometrium, Cell Line, Tumor (PMID 35986755)
